Organism: Neisseria meningitidis serogroup C / serotype 2a (strain ATCC 700532 / DSM 15464 / FAM18)

Sub-pathway: precorrin-2 from uroporphyrinogen III
Step 1 of 1: Siroheme synthase, gene cysG (NMC1096), UniProt A1KU10, EC 2.1.1.107, 1.3.1.76, 4.99.1.4
  uroporphyrinogen III + 2 S-adenosyl-L-methionine = precorrin-2 + 2 S-adenosyl-L-homocysteine + H(+) [RHEA:32459]
  precorrin-2 + NAD(+) = sirohydrochlorin + NADH + 2 H(+) [RHEA:15613]
  siroheme + 2 H(+) = sirohydrochlorin + Fe(2+) [RHEA:24360]
  Function: Multifunctional enzyme that catalyzes the SAM-dependent methylations of uroporphyrinogen III at position C-2 and C-7 to form precorrin-2 via precorrin-1. Then it catalyzes the NAD-dependent ring dehydrogenation of precorrin-2 to yield sirohydrochlorin. Finally, it catalyzes the ferrochelation of sirohydrochlorin to yield siroheme.
  Evidence for the pathway: by sequence model

Sub-pathway: sirohydrochlorin from precorrin-2
Step 1 of 1: Siroheme synthase, gene cysG (NMC1096), UniProt A1KU10, EC 2.1.1.107, 1.3.1.76, 4.99.1.4
  uroporphyrinogen III + 2 S-adenosyl-L-methionine = precorrin-2 + 2 S-adenosyl-L-homocysteine + H(+) [RHEA:32459]
  precorrin-2 + NAD(+) = sirohydrochlorin + NADH + 2 H(+) [RHEA:15613]
  siroheme + 2 H(+) = sirohydrochlorin + Fe(2+) [RHEA:24360]
  Evidence for the pathway: by sequence model

Sub-pathway: siroheme from sirohydrochlorin
Step 1 of 1: Siroheme synthase, gene cysG (NMC1096), UniProt A1KU10, EC 2.1.1.107, 1.3.1.76, 4.99.1.4
  uroporphyrinogen III + 2 S-adenosyl-L-methionine = precorrin-2 + 2 S-adenosyl-L-homocysteine + H(+) [RHEA:32459]
  precorrin-2 + NAD(+) = sirohydrochlorin + NADH + 2 H(+) [RHEA:15613]
  siroheme + 2 H(+) = sirohydrochlorin + Fe(2+) [RHEA:24360]
  Evidence for the pathway: by sequence model

Pathway: siroheme biosynthesis (porphyrin-containing compound metabolism) in Neisseria meningitidis serogroup C / serotype 2a (strain ATCC 700532 / DSM 15464 / FAM18).
